Causal activity model. Organism: Homo sapiens.

1. cytokine activity, enabled by IL17A [direct assay: PMID 22727489]
   occurs in: extracellular region [PMID 22727489]
   part of: response to wounding [PMID 22727489]
   is causally upstream of, positive effect (+) step 2 (REG3A hormone activity)
2. hormone activity, enabled by REG3A [direct assay: PMID 22727489]
   input: EXTL3 [PMID 22727489]
   occurs in: extracellular region (part of keratinocyte) [PMID 22727489]
   part of: negative regulation of keratinocyte differentiation (part of response to wounding) [PMID 22727489]
   directly positively regulates (+) step 3 (EXTL3 protein-hormone receptor activity)
3. protein-hormone receptor activity, enabled by EXTL3 [direct assay: PMID 22727489]
   occurs in: plasma membrane (part of keratinocyte) [PMID 19158046]
   part of: positive regulation of phosphatidylinositol 3-kinase/protein kinase B signal transduction (part of negative regulation of keratinocyte differentiation) [PMID 22727489]

Gene products: EXTL3, IL17A, REG3A

Model: Regulation by IL17 and REG3A of keratinocyte differentiation after skin injury (Human)